Simplified steroid degradation pathway in Comamonas testosteroni TA441 (the metabolites and reactions focused on in this study are shown in detail; the whole degradation pathway is presented in Fig
Steroid Degradation in Comamonas testosteroni TA441: Identification of the Entire β-Oxidation Cycle of the Cleaved B Ring. Masae Horinouchi, et al. Appl Environ Microbiol. 2019 Oct 15;85(20):e01204-19. PMC6805088, F1

Simplified steroid degradation pathway in Comamonas testosteroni TA441 (the metabolites and reactions focused on in this study are shown in detail; the whole degradation pathway is presented in Fig. S1). Structures of the compounds named in parentheses are based on speculation. R1 (C-12)/R2 (C-7) is a hydroxyl moiety when the initial steroid has a hydroxyl moiety at the corresponding position (e.g., cholic acid). ScdG converts I-CoA ester to II-CoA ester, but it is not indispensable. ScdG is indispensable for conversion of VI-CoA ester. The compounds are 1,4-androstadiene-3,17-dione (ADD), 3-hydroxy-9,10-secoandrosta-1,3,5(10)-triene-9,17-dione (3-HSA), 9,17-dioxo-1,2,3,4,10,19-hexanorandrostan-5-oic acid (I), 7α-hydroxy-9,17-dioxo-1,2,3,4,10,19-hexanorandrostan-5-oic acid (Ia), 9α-hydroxy-17-oxo-1,2,3,4,10,19-hexanorandrostan-5-oic acid (II), 7,9α-dihydroxy-17-oxo-1,2,3,4,10,19-hexanorandrostan-5-oic acid (IIa) (hydroxyl group at C-7 is presumed to be α–oriented), 9α-hydroxy-17-oxo-1,2,3,4,10,19-hexanorandrost-6-en-5-oic acid (III), 7β,9α-dihydroxy-17-oxo-1,2,3,4,5,6,10,19-hexanorandrostan-5-oic acid (IV), 9α-hydroxy-7,17-dioxo-1,2,3,4,5,6,10,19-hexanorandrostan-5-oic acid (V), 9α-hydroxy-17-oxo-1,2,3,4,5,6,10,19-octanorandrostan-7-oic acid (VI), 9-oxo-1,2,3,4,5,6,10,19-octanor-13,17-secoandrost-8(14)-ene-7,17-dioic acid (IX), and 4-methyl-5-oxo-octane-1,8-dioic acid (X).
